A biochemical reaction

[Equation]
Dihydrochelirubine + [Reduced NADPH---hemoprotein reductase] + Oxygen <=> 12-Hydroxydihydrochelirubine + [Oxidized NADPH---hemoprotein reductase] + H2O

[Compounds]
* H2O (C00001, H2O)
* Oxygen (C00007, O2)
* [Reduced NADPH---hemoprotein reductase] (C03024)
* [Oxidized NADPH---hemoprotein reductase] (C03161)
* 12-Hydroxydihydrochelirubine (C05193, C21H17NO6)
* Dihydrochelirubine (C05194, C21H17NO5)

[Substrate-product pairs]
* 12-Hydroxydihydrochelirubine / Dihydrochelirubine (RC00046)

[Pathways]
* Isoquinoline alkaloid biosynthesis (map00950)
* Metabolic pathways (map01100)
* Biosynthesis of secondary metabolites (map01110)

Name of this reaction: dihydrochelirubine,[reduced NADPH---hemoprotein reductase]:oxygen oxidoreductase (12-hydroxylating)
KEGG reaction R04708

[Enzymes]
* dihydrochelirubine 12-monooxygenase (EC 1.14.14.101)

[Cross-references]
* RHEA: 10159
